SynGO synapse annotation of Chrna3
Organism: Mus musculus
Type: Gene Ontology causal activity model
Rationale: Background: this paper studies the cholinergic synapse located in the superior cervical ganglion (SCG). Fig.2: Without α3 expression, fast EPSPs are completely absent in sympathetic ganglia. This shows that the α3 subunit is part of the postsynaptic nACHR.. Experimental description: Tissues were of mouse species: "A colony of α3 neuronal nAChR-deficient mice was maintained by breeding ...

Annotated activities:
1. transmitter-gated monoatomic ion channel activity involved in regulation of postsynaptic membrane potential, enabled by Chrna3 [knockout, patch-clamp recording: PMID 16162937]
   occurs in: cholinergic synapse (part of superior cervical ganglion) [PMID 16162937]

Gene products: Chrna3